Organism: Yarrowia lipolytica (strain CLIB 122 / E 150) (Yeast) (Candida lipolytica)

Sub-pathway: (S)-malate from isocitrate
Step 1 of 2: Isocitrate lyase, gene ICL1 (YALI0C16885g), UniProt P41555, EC 4.1.3.1, 4.1.3.30
  D-threo-isocitrate = glyoxylate + succinate [RHEA:13245]
  (2S,3R)-3-hydroxybutane-1,2,3-tricarboxylate = pyruvate + succinate [RHEA:16809]
  Cofactors: Mg(2+)
  Location: Glyoxysome

Pathway: glyoxylate cycle (carbohydrate metabolism) in Yarrowia lipolytica (strain CLIB 122 / E 150) (Yeast) (Candida lipolytica).
